a (3R)-3-hydroxyicosanoyl-[acp domain within a fatty acid synthase] (cpd48914) in ModelSEED biochemistry

formula C34H64N3O10PR2S, charge 0; SMILES *[NH2+][C@@H](COP(=O)([O-])OCC(C)(C)[C@@H](O)C(=O)NCCC(=O)NCCSC(=O)C[C@H](O)CCCCCCCCCCCCCCCCC)C(*)=O

MetaCyc R-3-hydroxyicosanoyl-TYPE-I-FAS-ACPs

Consumed in:
- NADP + a (3R)-3-hydroxyicosanoyl-[acp domain within a fatty acid synthase] <=> NADPH + H+ + a 3-oxoicosanoyl-[acp domain within a fatty acid synthase] (rxn57836)
- a (3R)-3-hydroxyicosanoyl-[acp domain within a fatty acid synthase] <=> H2O + a (2E)-icos-2-enoyl-[acp domain within a fatty acid synthase] (rxn58115)